Pathway: GMP biosynthesis
Organism: Streptococcus pyogenes serotype M6 (strain ATCC BAA-946 / MGAS10394)

Class: Purine metabolism

Sub-pathway: GMP from XMP (L-Gln route)
Step 1 of 1: GMP synthase [glutamine-hydrolyzing], gene guaA (M6_Spy0908), UniProt Q5XC20, EC 6.3.5.2
  XMP + L-glutamine + ATP + H2O = GMP + L-glutamate + AMP + diphosphate + 2 H(+) [RHEA:11680]
  Evidence for the pathway: by sequence model
